Organism: Homo sapiens

Ligands in cell-cell communication lists:
- LAMA1 (Laminin subunit alpha-1): listed by CellChatDB (via LIANA), CellChatDB v2, OmniPath ligrecextra; LAMININ signalling; ecm-receptor; KEGG: hsa04512; stimulation
- LAMA2 (Laminin subunit alpha-2): listed by CellChatDB (via LIANA), CellChatDB v2, OmniPath ligrecextra; LAMININ signalling; ecm-receptor; KEGG: hsa04512; stimulation
- LAMA3 (Laminin subunit alpha-3): listed by CellChatDB (via LIANA), CellChatDB v2, OmniPath ligrecextra; LAMININ signalling; ecm-receptor; KEGG: hsa04512; stimulation
- LAMA4 (Laminin subunit alpha-4): listed by CellChatDB (via LIANA), CellChatDB v2, OmniPath ligrecextra; LAMININ signalling; ecm-receptor; KEGG: hsa04512; stimulation
- LAMA5 (Laminin subunit alpha-5): listed by CellChatDB (via LIANA), CellChatDB v2, OmniPath ligrecextra; LAMININ signalling; ecm-receptor; KEGG: hsa04512; stimulation
- LAMB1 (Laminin subunit beta-1): listed by CellChatDB (via LIANA), CellChatDB v2, OmniPath ligrecextra; LAMININ signalling; ecm-receptor; KEGG: hsa04512; stimulation
- LAMB2 (Laminin subunit beta-2): listed by CellChatDB (via LIANA), CellChatDB v2, OmniPath ligrecextra; LAMININ signalling; ecm-receptor; KEGG: hsa04512; stimulation
- LAMB3 (Laminin subunit beta-3): listed by CellChatDB (via LIANA), CellChatDB v2, OmniPath ligrecextra; LAMININ signalling; ecm-receptor; KEGG: hsa04512; stimulation
- LAMC1 (Laminin subunit gamma-1): listed by CellChatDB (via LIANA), CellChatDB v2, OmniPath ligrecextra; LAMININ signalling; ecm-receptor; KEGG: hsa04512; stimulation
- LAMC2 (Laminin subunit gamma-2): listed by CellChatDB (via LIANA), CellChatDB v2, OmniPath ligrecextra; LAMININ signalling; ecm-receptor; KEGG: hsa04512; stimulation
- LAMC3 (Laminin subunit gamma-3): listed by CellChatDB (via LIANA), CellChatDB v2, OmniPath ligrecextra; LAMININ signalling; ecm-receptor; KEGG: hsa04512; stimulation
- SYT1 (Synaptotagmin-1): listed by Cellinker (via LIANA), NicheNet v2

Receptor: SV2B
Protein name: Synaptic vesicle glycoprotein 2B